ALKBH3 mediated reversal of alkylation damage

Organism: Homo sapiens
Source: Reactome R-HSA-112126; GO: DNA alkylation repair (GO:0006307)

ALKBH3, like ALKBH2, is a homolog of E.coli alpha-ketoglutarate- and Fe(II)-dependent dioxygenase AlkB that oxidizes methyl groups on alkylated DNA bases and releases them as formaldehyde. Like ALKBH2, ALKBH3 removes 1-methyladenine (1-meA) and 3-methylcytosine (3-meC) from methylated polynucleotides in an alpha-ketoglutarate-dependent reaction and regenerates unsubstituted bases. Like ALKBH2, ALKBH3 can also repair 1-ethyladenine (1-etA) residues in DNA with the release of acetaldehyde (Duncan et al., 2002, Lee et al. 2005). While ALKBH2 has a preference for double strand DNA (dsDNA), ALKBH3 has a preference for single strand DNA (ssDNA). ALKBH3 efficiently repairs dsDNA in the presence of ASCC3 DNA helicase, which unwinds dsDNA, thus providing the single strand substrate for ALKBH3 (Dango et al. 2011).
Evidence (PubMed): 16174769, 22055184, 15040447

Parent pathway: Reversal of alkylation damage by DNA dioxygenases

Steps in order:

(1) ALKBH3 associated with ASCC1:ASCC2:ASCC3 binds alkylated dsDNA containing 1-meA
Equation: 1-meA-dsDNA + ALKBH3:Fe2+:ASCC1:ASCC2:ASCC3 => ALKBH3:Fe2+:ASCC1:ASCC2:ASCC3:1-meA-dsDNA
Location: nucleoplasm
ALKBH3 (ABH3) has a preference for binding single strand DNA or RNA containing alkylation damage. ALKBH3 associates with dsDNA containing 1-methyladenine alkylation damage (1-meA-dsDNA) in the presence of ASCC3 DNA helicase. ASCC3 is a part of ASCC1:ASCC2:ASCC3 activating signal co-integrator complex, which unwinds dsDNA, providing an appropriate substrate for ALKBH3 (Duncan et al. 2002, Sundheim et al. 2006, Chen et al. 2010, Dango et al. 2011). ALKBH3 requires iron (Fe2+) for its catalytic activity (Duncan et al. 2002, Sundheim et al. 2006).
Where:
  ALKBH3:Fe2+:ASCC1:ASCC2:ASCC3 = complex of ALKBH3:Fe2+, ASCC1:ASCC2:ASCC3
  ALKBH3:Fe2+ = complex of ALKBH3, Fe2+
  ASCC1:ASCC2:ASCC3 = complex of ASCC1, ASCC2, ASCC3
  ALKBH3:Fe2+:ASCC1:ASCC2:ASCC3:1-meA-dsDNA = complex of 1-meA-dsDNA, ALKBH3:Fe2+:ASCC1:ASCC2:ASCC3
Evidence (PubMed): 16858410, 22055184, 20714506, 12486230
Followed by: step 2

(2) Oxidative demethylation of 1-meA damaged DNA By ALKBH3
Equation: ALKBH3:Fe2+:ASCC1:ASCC2:ASCC3:1-meA-dsDNA + 2OG + O2 => CO2 + CH2O + SUCCA + ALKBH3:Fe2+:ASCC1:ASCC2:ASCC3 + Double Strand DNA
Location: nucleoplasm
Catalysed by: ALKBH3:Fe2+:ASCC1:ASCC2:ASCC3:1-meA-dsDNA, broad specificity oxidative DNA demethylase activity (active unit: ALKBH3:Fe2+) (EC 1.14.11.33)
ALKBH3, a homolog of E.coli AlkB (Trewick et al. 2002), removes the methyl group from 1-methyladenine (1-meA) in a reaction dependent on alpha-ketoglutarate, oxygen and Fe2+. ALKBH3 directly reverses alkylating damage of DNA in the form of 1-meA that is accompanied with the release of formaldehyde (Duncan et al. 2002). The reversal of alkylating damage of dsDNA by ALKBH3 requires the presence of DNA helicase ASCC3, a component of the activating signal co-integrator complex (Dango et al. 2011). ALKBH3 can also repair methylated RNA (Aas et al. 2003).
Where:
  2OG = 2-oxoglutarate(2-)
  CH2O = formaldehyde
  SUCCA = succinate(2-)
Evidence (PubMed): 12594517, 12226667, 22055184, 12486230

(3) ALKBH3 in complex with ASCC1:ASCC2:ASCC3 binds alkylated DNA containing 1-etA
Equation: ALKBH3:Fe2+:ASCC1:ASCC2:ASCC3 + 1-etA-dsDNA => ALKBH3:Fe2+:ASCC1:ASCC2:ASCC3:1-etA-dsDNA
Location: nucleoplasm
ALKBH3 (ABH3) has a preference for binding single strand DNA or RNA containing alkylation damage. ALKBH3 associates with dsDNA containing 1-ethyladenine alkylation damage (1-etA-dsDNA) in the presence of ASCC3 DNA helicase. ASCC3 is a part of ASCC1:ASCC2:ASCC3 activating signal co-integrator complex, which unwinds dsDNA, providing an appropriate subrate for ALKBH3 (Duncan et al. 2002, Sundheim et al. 2006, Chen et al. 2010, Dango et al. 2011). ALKBH3 requires iron (Fe2+) for its catalytic activity (Duncan et al. 2002, Sundheim et al. 2006).
Where:
  ALKBH3:Fe2+:ASCC1:ASCC2:ASCC3:1-etA-dsDNA = complex of ALKBH3:Fe2+:ASCC1:ASCC2:ASCC3, 1-etA-dsDNA
Evidence (PubMed): 16858410, 22055184, 20714506, 12486230
Followed by: step 4

(4) Oxidative dealkylation of 1-EtA damaged DNA by ABH3
Equation: 2OG + ALKBH3:Fe2+:ASCC1:ASCC2:ASCC3:1-etA-dsDNA + O2 => CO2 + SUCCA + ALKBH3:Fe2+:ASCC1:ASCC2:ASCC3 + Double Strand DNA + CH3CHO
Location: nucleoplasm
Catalysed by: ALKBH3:Fe2+:ASCC1:ASCC2:ASCC3:1-etA-dsDNA, dioxygenase activity (active unit: ALKBH3:Fe2+:ASCC1:ASCC2:ASCC3)
ALKBH3, a homolog of E.coli AlkB (Trewick et al. 2002), removes the ethyl group from 1-ethyladenine (1-etA) in a reaction dependent on alpha-ketoglutarate, oxygen and Fe2+. ALKBH3 directly reverses alkylating damage of DNA in the form of 1-etA, releasing acetaldehyde (Duncan et al. 2002). The reversal of alkylating damage of dsDNA by ALKBH3 requires the presence of DNA helicase ASCC3, a component of the activating signal co-activator complex (Dango et al. 2011). ALKBH3 can also repair methylated RNA (Aas et al. 2003).
Where:
  CH3CHO = acetaldehyde
Evidence (PubMed): 12486230

(5) ALKBH3 associated with ASCC1:ASCC2:ASCC3 binds alkylated dsDNA containing 3-meC
Equation: 3-meC-dsDNA + ALKBH3:Fe2+:ASCC1:ASCC2:ASCC3 => ALKBH3:Fe2+:ASCC1:ASCC2:ASCC3:3-meC-dsDNA
Location: nucleoplasm
ALKBH3 (ABH3) has a preference for binding single strand DNA or RNA containing alkylation damage. ALKBH3 associates with dsDNA containing 3-methylcytosine (3-meC-dsDNA) alkylation damage in the presence of ASCC3 DNA helicase. ASCC3 is a part of ASCC1:ASCC2:ASCC3 activating signal co-integrator complex, which unwinds dsDNA, providing an appropriate substrate for ALKBH3 (Duncan et al. 2002, Sundheim et al. 2006, Chen et al. 2010, Dango et al. 2011). ALKBH3 requires iron (Fe2+) for its catalytic activity (Duncan et al. 2002, Sundheim et al. 2006). ALKBH3 is ~2-fold more active on DNA containing 3-methylcytosine than 1-methyladenine (Duncan et al. 2002).
Where:
  ALKBH3:Fe2+:ASCC1:ASCC2:ASCC3:3-meC-dsDNA = complex of 3-meC-dsDNA, ALKBH3:Fe2+:ASCC1:ASCC2:ASCC3
Evidence (PubMed): 16858410, 22055184, 20714506, 12486230
Followed by: step 6

(6) Oxidative demethylation of 3-meC damaged DNA By ALKBH3
Equation: 2OG + ALKBH3:Fe2+:ASCC1:ASCC2:ASCC3:3-meC-dsDNA + O2 => CO2 + CH2O + SUCCA + ALKBH3:Fe2+:ASCC1:ASCC2:ASCC3 + Double Strand DNA
Location: nucleoplasm
Catalysed by: ALKBH3:Fe2+:ASCC1:ASCC2:ASCC3:3-meC-dsDNA, dioxygenase activity
ALKBH3, a homolog of E.coli AlkB (Trewick et al. 2002), removes the methyl group from 3-methylcytosine (3-meC) in a reaction dependent on alpha-ketoglutarate, oxygen and Fe2+. ALKBH3 directly reverses the alkylating damage of DNA in the form of 3-meC, releasing formaldehyde (Duncan et al. 2002). The reversal of alkylating damage of dsDNA by ALKBH3 requires the presence of DNA helicase ASCC3, a component of the activating signal co-integrator complex (Dango et al. 2011). ALKBH3 can also repair methylated RNA (Aas et al. 2003).
Evidence (PubMed): 12486230

Genes (4): ALKBH3, ASCC1, ASCC2, ASCC3